MIBiG BGC0000670: thalianol, thaliandiol, thalianin

Organism: Arabidopsis thaliana (NCBI taxon 3702)
Biosynthetic class: terpene, Triterpene (synthases THAS1)
Locus: NC_003076.8, positions 19428888-19461689. Evidence linking the locus to the compound: Knock-out studies; Heterologous expression; Gene expression correlated with compound production
Annotation: completeness complete, quality questionable.

Compounds
thalianol: C30H50O, 426.3862 Da; SMILES C[C@H](CC/C=C(\C)/CCC=C(C)C)[C@]1(CCC2=C1CC[C@@H]3[C@@]2(CC[C@@H](C3(C)C)O)C)C; structure evidence: Mass spectrometry [doi:10.1126/science.1154990]; database ids pubchem:25229600
thaliandiol: C30H48O3, 456.3603 Da; SMILES C[C@H](CC(=O)C=C(C)C)[C@H]1CC[C@@]2([C@@]1(CC[C@]34[C@H]2CC[C@@H]5[C@]3(C4)[C@H](C[C@@H](C5(C)C)O)O)C)C; structure evidence: Mass spectrometry [doi:10.1126/science.1154990]; database ids pubchem:3008858
thalianin: C34H52O6, 556.3000 Da; class Higher terpenoid; SMILES C[C@H]([C@@H](OC(C)=O)C(=O)\C=C(/C)CCC=C(C)C)[C@@]1(C)CCC2=C1[C@@H](O)C[C@H]1C(C)(C)[C@@H](CC[C@]21C)OC(C)=O; structure evidence: Mass spectrometry [doi:10.1126/science.aau6389]

Genes, in cluster order
AT5G47980 (NP_199609.1; 443 aa, + strand): HXXXD-type acyl-transferase family protein. predicted role: biosynthetic, additional; domains Transferase
CYP705A5 (AT5G47990, NP_199610.1; 511 aa, + strand): cytochrome P450, family 705, subfamily A, polypeptide 5. predicted role: biosynthetic, additional; domains p450
CYP708A2 (AT5G48000_rename1, NP_001318756.1; 477 aa, - strand): cytochrome P450, family 708, subfamily A, polypeptide 2. predicted role: biosynthetic, additional; domains p450
CYP708A2 (AT5G48000, NP_851152.1; 518 aa, - strand): cytochrome P450, family 708, subfamily A, polypeptide 2. predicted role: biosynthetic, additional; domains p450
THAS1 (AT5G48010_rename1, NP_199612.3; 758 aa, + strand): thalianol synthase 1
THAS1 (AT5G48010, NP_001078733.1; 766 aa, + strand): thalianol synthase 1

References: PMID 18356490, doi:10.1126/science.1154990, doi:10.1126/science.aau6389